Curated chemical-gene interactions, Comparative Toxicogenomics Database
Organism: Homo sapiens

The compound results in decreased expression of mRNA:
- PGR, TFF1 (PMID 31957441)

The compound results in increased expression of mRNA:
- CYP1A1 (PMID 31957441)

The compound results in decreased expression of protein:
- ESR1 (PMID 31957441)

Interactions in context:
- AHR protein affects the reaction [the compound results in decreased expression of PGR mRNA] (PMID 31957441)
- AHR protein affects the reaction [the compound results in decreased expression of TFF1 mRNA] (PMID 31957441)
- AHR protein affects the reaction [the compound results in increased expression of CYP1A1 mRNA] (PMID 31957441)

Compound: 2-((2'-quinolinyl)-1,3-indandione) (MeSH C027012)
